Lactase-phlorizin hydrolase (LCT, UniProt P09848)

Organism: Homo sapiens
EC: 3.2.1.108; 3.2.1.62

Function:
LPH splits lactose in the small intestine.

Reactions catalysed:
α-Lactose + Water => D-Glucose + D-Galactose
α-D-Glucose + D-Galactose => α-Lactose + Water